MNXR193440: oleoyl-[acyl-carrier-protein] hydrolase

Reaction: a medium-chain fatty acyl-[acp] (MNXM148807) + H2O (WATER) = a medium-chain fatty acid (MNXM61283) + a soluble [acyl-carrier protein] (MNXM740695)
Not balanced or not checked.
Compounds:
- a medium-chain fatty acyl-[acp] (MNXM148807; metacycM:Medium-Chain-Acyl-ACPs), C20H34N3O9PS*3, charge -1, SMILES [*]CCCCCC(=O)SCCNC(=O)CCNC(=O)[C@H](O)C(C)(C)COP(=O)([O-])OC[C@H](N[*])C([*])=O
- H2O (WATER; mnx:WATER), H2O, charge 0, SMILES [H]O[H]
- a medium-chain fatty acid (MNXM61283; chebi:59558), CO2*, charge -1, SMILES [*]C(=O)[O-]
- a soluble [acyl-carrier protein] (MNXM740695; metacycM:ACP), C14H25N3O8PS*2, charge -1, SMILES [*]N[C@@H](COP(=O)([O-])OCC(C)(C)[C@@H](O)C(=O)NCCC(=O)NCCS)C([*])=O
EC numbers: 3.1.2.14 (oleoyl-[acyl-carrier-protein] hydrolase)

The same reaction in each source database:
- MetaCyc RXN-21818: a medium-chain fatty acyl-[acp] + H2O => a soluble [acyl-carrier protein] + a medium chain fatty acid + H+
